2-sec-butylphenol
organism not stated, Comparative Toxicogenomics Database, MeSH C033932

2-sec-butylphenol binds to protein:
- AR (PMID 25349334)
